Phosphoglycerate mutase 1 (Aldose 1-epimerase, Solyc02g087800.2, UniProt K4BBT6)

Organism: not recorded

Reactions catalysed:
2,3-Diphosphoglyceric acid + Water <=> 3-Phosphoglyceric acid + Phosphate
α-D-Glucose 1,6-bisphosphate => β-D-Glucose 6-phosphate

Function:
Converts alpha-aldose to the beta-anomer.